Oxcarbazepine
organism not stated, Comparative Toxicogenomics Database, MeSH D000078330

Oxcarbazepine results in increased activity of protein:
- CYP3A4, CYP3A5 (PMID 12895138)

Oxcarbazepine results in decreased activity of protein:
- CYP2C19 (PMID 12895138)
